Type: complex
Organism: Homo sapiens

Curated causal relations that act on it:
- D-serine (small molecule) up-regulates the activity of [this complex] by chemical activation.
  Evidence (PMID 12393813; Homo sapiens, astroglial cell): D-serine acts in concert with L-glutamate (triangles) to activate NMDA receptors D-serine released from astrocytes seems to be an endogenous ligand of the N-methyl-D-aspartate (NMDA) receptor (3, 8). Depletion of endogenous D-serine in slices and cultured cells strongly diminishes NMDA receptor responses measured biochemically and electrophysiologically
- glutamic acid (small molecule) up-regulates the activity of [this complex] by chemical activation.
  Evidence (PMID 12871085; Homo sapiens): The NMDA receptor, a ligand-gated ion channel composed of the NR1 and NR2 subunits, is located mainly at synapses of CNS neurons. Each receptor has two binding sites for glycine and two binding sites for glutamate
- DLG3 (MAGUK scaffold protein DLG3) up-regulates the activity of [this complex] by relocalization.
  Evidence (PMID 32904533; central nervous system): DLG3 plays a critical role in clustering of NMDA receptors at excitatory synapses.
- GRIN1 (Glutamate receptor ionotropic, NMDA 1) is a component of [this complex].
  Evidence (PMID 12871085; Homo sapiens, neuron): The NMDA receptor, a ligand-gated ion channel composed of the NR1 and NR2 subunits, is located mainly at synapses of CNS neurons. The NMDA receptor subtypes are encoded by three gene families that process mRNA transcripts to yield six distinct subunits (NR1, NR2A-2D, NR3A). Receptors are thought to be tetrameric complexes of two NR1 and two NR2 subunits
- GRIN2B (Glutamate receptor ionotropic, NMDA 2B) is a component of [this complex].
  Evidence (PMID 12871085; Homo sapiens, neuron): The NMDA receptor, a ligand-gated ion channel composed of the NR1 and NR2 subunits, is located mainly at synapses of CNS neurons. The NMDA receptor subtypes are encoded by three gene families that process mRNA transcripts to yield six distinct subunits (NR1, NR2A-2D, NR3A). Receptors are thought to be tetrameric complexes of two NR1 and two NR2 subunits

Regulated entity: NMDA receptor_2B
Identifier: SIGNOR-C348
Members: GRIN1, GRIN2B